Chlorocyclohexane and chlorobenzene degradation; rn01120 Microbial metabolism in diverse environments in Acinetobacter baumannii ATCC 19606 = CIP 70.34 = JCM 6841
Subsystem of Curated model of A. baumannii ATCC 19606 (BioModels MODEL2406250008), a genome-scale metabolic model of Acinetobacter baumannii ATCC 19606 = CIP 70.34 = JCM 6841. It holds 8 reactions and 3 genes.

- H2O + cis-4-Carboxymethylenebut-2-en-4-olide <-> 2-Maleylacetate in the cytoplasm. 4-Carboxymethylenebut-2-en-4-olide lactonohydrolase (EC 3.1.1.45), encoded by PROKKA_02933.
- H2O + trans-4-Carboxymethylenebut-2-en-4-olide <-> 2-Maleylacetate in the cytoplasm. 4-carboxymethylenebut-2-en-4-olide lactonohydrolase (EC 3.1.1.45), encoded by PROKKA_02933.
- Oxygen + 4-Chlorocatechol <-> 3-Chloro-cis,cis-muconate in the cytoplasm. 4-Chlorocatechol + Oxygen REVERSIBLE_RXN_SIGN 3-Chloro-cis,cis-muconate 4-Chlorocatechol + Oxygen (EC 1.13.11.1), encoded by PROKKA_02785.
- 3-Chloro-cis,cis-muconate <-> CO2 + Hydrochloric acid + Protoanemonin in the cytoplasm. 3-Chloro-cis,cis-muconate REVERSIBLE_RXN_SIGN Protoanemonin + Hydrochloric acid + CO2 3-Chloro-cis,cis-muconate (EC 5.5.1.1), encoded by PROKKA_02787.
- H2O + Protoanemonin <-> cis-Acetylacrylate in the cytoplasm. Protoanemonin lactonohydrolase (EC 3.1.1.45), encoded by PROKKA_02933.
- Oxygen + 3-Chlorocatechol <-> 2-Chloro-cis,cis-muconate in the cytoplasm. catechol:oxygen 1,2-oxidoreductase (EC 1.13.11.1), encoded by PROKKA_02785.
- Oxygen + Tetrachlorocatechol <-> Tetrachloro-cis,cis-muconate in the cytoplasm. tetrachlorocatechol:oxygen 1,2-oxidoreductase (EC 1.13.11.1), encoded by PROKKA_02785.
- H2O + 2,3,5-Trichlorodienelactone <-> 2,3,5-Trichloromaleylacetate in the cytoplasm. 2,3,5-trichlorodienelactone lactonohydrolase (EC 3.1.1.45), encoded by PROKKA_02933.

Genes: PROKKA_02933, PROKKA_02785, PROKKA_02787